Organism: Streptococcus pneumoniae serotype 4 (strain ATCC BAA-334 / TIGR4)

Sub-pathway: spermidine from putrescine
Step 1 of 1: Polyamine aminopropyltransferase, gene speE (SP_0918), UniProt P66835, EC 2.5.1.16
  S-adenosyl 3-(methylsulfanyl)propylamine + putrescine = S-methyl-5'-thioadenosine + spermidine + H(+) [RHEA:12721]
  Location: Cytoplasm
  Function: Catalyzes the irreversible transfer of a propylamine group from the amino donor S-adenosylmethioninamine (decarboxy-AdoMet) to putrescine (1,4-diaminobutane) to yield spermidine.
  Evidence for the pathway: by sequence model

Pathway: spermidine biosynthesis (amine and polyamine biosynthesis) in Streptococcus pneumoniae serotype 4 (strain ATCC BAA-334 / TIGR4).
